Reaction: hydroxyalbendazole + [Oxidized NADPH---hemoprotein reductase] + H2O = albendazole + [Reduced NADPH---hemoprotein reductase] + O2
Not balanced or not checked.
Compounds:
- hydroxyalbendazole (MNXM1100493; chebi:140182), C12H15N3O3S, charge 0, SMILES COC(=O)NC1=NC2=CC(SCCCO)=CC=C2N1
- [Oxidized NADPH---hemoprotein reductase] (MNXM729103; keggC:C03161)
- H2O (WATER; mnx:WATER), H2O, charge 0, SMILES [H]O[H]
- albendazole (MNXM3531; chebi:16664), C12H15N3O2S, charge 0, SMILES CCCSC1=CC=C2NC(NC(=O)OC)=NC2=C1
- [Reduced NADPH---hemoprotein reductase] (MNXM728239; keggC:C03024)
- O2 (MNXM735438; chebi:15379), O2, charge 0, SMILES O=O

The same reaction in each source database:
- KEGG: Albendazole + [Reduced NADPH---hemoprotein reductase] + Oxygen <=> Hydroxyalbendazole + [Oxidized NADPH---hemoprotein reductase] + H2O

Names: albendazole,[reduced NADPH---hemoprotein reductase]:oxygen oxidoreductase (hydroxylating); albendazole monooxygenase (hydroxylating)
EC numbers: 1.14.14.74 (albendazole monooxygenase (hydroxylating))
Source identifiers: KEGG R12070
MetaNetX MNXR163634
